MNXR143748: glucosyl-DNA beta-glucosyltransferase

Reaction: UDP (MNXM1102128) + a beta-D-glucosyl-(1->4)-beta-D-glucosyl-hydroxymethylcytosine in DNA (MNXM18119) + H(+) (MNXM1) = UDP-alpha-D-glucose (MNXM1364019) + a beta-glucosyl-hydroxymethylcytosine in DNA (MNXM16333)
Mass and charge balanced.
Compounds:
- UDP (MNXM1102128; chebi:58223), C9H11N2O12P2, charge -3, SMILES O=C1C=CN([C@@H]2O[C@H](COP(=O)([O-])OP(=O)([O-])[O-])[C@@H](O)[C@H]2O)C(=O)N1
- a beta-D-glucosyl-(1->4)-beta-D-glucosyl-hydroxymethylcytosine in DNA (MNXM18119; metacycM:Gluc-Glycosyl-Hydroxymethylcytosine-DNAs), C22H33N3O21P2*2, charge -2, SMILES [*]OP(=O)([O-])OC[C@H]1O[C@@H](N2C=C(CO[C@@H]3O[C@H](CO)[C@@H](O[C@@H]4O[C@H](CO)[C@@H](O)[C@H](O)[C@H]4O)[C@H](O)[C@H]3O)C(N)=NC2=O)C[C@@H]1OP(=O)([O-])O[*]
- H(+) (MNXM1; mnx:PROTON), H, charge 1, SMILES [H+]
- UDP-alpha-D-glucose (MNXM1364019; chebi:58885), C15H22N2O17P2, charge -2, SMILES O=C1C=CN([C@@H]2O[C@H](COP(=O)([O-])OP(=O)([O-])O[C@H]3O[C@H](CO)[C@@H](O)[C@H](O)[C@H]3O)[C@@H](O)[C@H]2O)C(=O)N1
- a beta-glucosyl-hydroxymethylcytosine in DNA (MNXM16333; metacycM:Beta-Glycosylated-Hydroxymethylated-DNAs), C16H23N3O16P2*2, charge -2, SMILES [*]OP(=O)([O-])OC[C@H]1O[C@@H](N2C=C(CO[C@@H]3O[C@H](CO)[C@@H](O)[C@H](O)[C@H]3O)C(N)=NC2=O)C[C@@H]1OP(=O)([O-])O[*]
EC numbers: 2.4.1.28 (glucosyl-DNA beta-glucosyltransferase)

The same reaction in each source database:
- MetaCyc 2.4.1.28-RXN: UDP-alpha-D-glucose + a beta-glucosyl-hydroxymethylcytosine in DNA => UDP + a beta-D-glucosyl-(1->4)-beta-D-glucosyl-hydroxymethylcytosine in DNA + H+
- ModelSEED rxn45520: UDP-glucose + Beta-Glycosylated-Hydroxymethylated-DNAs = UDP + Gluc-Glycosyl-Hydroxymethylcytosine-DNAs
